MNXR175088: xenobiotic-transporting ATPase

Reaction: H(+) (MNXM1) [side 1] + ADP (MNXM40333) [side 1] + daunorubicin (MNXM734767) [side 2] + phosphate (MNXM9) [side 1] = ATP (MNXM3) [side 1] + daunorubicin (MNXM734767) [side 1] + H2O (WATER) [side 1]
Mass and charge balanced. Transport between compartments.
Compounds:
- H(+) (MNXM1; mnx:PROTON), H, charge 1, SMILES [H+]
- ADP (MNXM40333; chebi:456216), C10H12N5O10P2, charge -3, SMILES NC1=NC=NC2=C1N=CN2[C@@H]1O[C@H](COP(=O)([O-])OP(=O)([O-])[O-])[C@@H](O)[C@H]1O
- daunorubicin (MNXM734767; chebi:64677), C27H30NO10, charge 1, SMILES COC1=C2C(=O)C3=C(O)C4=C(C[C@@](O)(C(C)=O)C[C@@H]4O[C@H]4C[C@H]([NH3+])[C@H](O)[C@H](C)O4)C(O)=C3C(=O)C2=CC=C1
- phosphate (MNXM9; chebi:43474), HO4P, charge -2, SMILES [H]OP(=O)([O-])[O-]
- ATP (MNXM3; chebi:30616), C10H12N5O13P3, charge -4, SMILES NC1=NC=NC2=C1N=CN2[C@@H]1O[C@H](COP(=O)([O-])OP(=O)([O-])OP(=O)([O-])[O-])[C@@H](O)[C@H]1O
- H2O (WATER; mnx:WATER), H2O, charge 0, SMILES [H]O[H]
EC numbers: 3.6.3.44 (Transferred entry: 7.6.2.2)

The same reaction in each source database:
- ModelSEED rxn18786 (xenobiotic-transporting ATPase; 3.6.3.44-RXN.ce.metaexp.CPD-13962_CPD-13962; ATP phosphohydrolase (steroid-exporting); ATP phosphohydrolase (xenobiotic-exporting); MDR protein; P-glycoprotein; PDR protein; multidrug-resistance protein; pleiotropic-drug-resistance protein; steroid-transporting ATPase): H2O [inside] + ATP [inside] + Daunomycin [inside] = ADP [inside] + Phosphate [inside] + H+ [inside] + Daunomycin [outside]
